# iaaA-gsiABCD

Organism: Escherichia coli K-12 MG1655
Source: RegulonDB 14.5
Location: 866568-872801, forward strand
Promoter sequences: the transcription start is the capital letter

Genes in order:
1. iaaA (b0828): isoaspartyl dipeptidase proenzyme
2. gsiA (b0829): glutathione ABC transporter ATP binding subunit GsiA
3. gsiB (b0830): glutathione ABC transporter periplasmic binding protein
4. gsiC (b0831): glutathione ABC transporter membrane subunit GsiC
5. gsiD (b0832): glutathione ABC transporter membrane subunit GsiD

Transcription units:
- iaaA, gsiA, gsiB, gsiC, gsiD, from promoter iaaAp, start -31 from iaaA, sequence atctttctatattcaaaaattgaatgagtaattcataaaaattctgatatttatagcaaaAgtggcgaaccacccttaatg. Weak evidence.
